MNXR113419: 2-methylpropanal-oxime cis-trans isomerase

Reaction: (E)-2-methylpropanal oxime (MNXM1368666) = (Z)-2-methylpropanal oxime (MNXM9512)
Mass and charge balanced.
Compounds:
- (E)-2-methylpropanal oxime (MNXM1368666; chebi:61143), C4H9NO, charge 0, SMILES CC(C)/C=N/O
- (Z)-2-methylpropanal oxime (MNXM9512; chebi:61144), C4H9NO, charge 0, SMILES CC(C)/C=N\O
EC numbers: 1.14.14.41 ((E)-2-methylbutanal oxime monooxygenase)

The same reaction in each source database:
- KEGG R10034: (E)-2-Methylpropanal oxime <=> (Z)-2-Methylpropanal oxime
- MetaCyc RXN-5066: (E)-2-methylpropanal-oxime => (Z)-2-methylpropanal-oxime
- Rhea 51956: (E)-2-methylpropanal oxime = (Z)-2-methylpropanal oxime
- ModelSEED rxn24042 (2-methylpropanal-oxime cis-trans isomerase; RXN-5066.c): Isobutyraldehyde oxime = (Z)-2-methylpropanal-oxime
- ModelSEED rxn24043 (2-methylpropanal-oxime cis-trans isomerase; RXN-5066.v): Isobutyraldehyde oxime = (Z)-2-methylpropanal-oxime
